Type: protein
Organism: Homo sapiens

Curated causal relations that act on it:
Ub:E2 (complex: E2 conjugating enzyme, Ubiquitin) up-regulates the activity of [this protein] by ubiquitination.
  Evidence (PMID 34199813; Homo sapiens): The ubiquitination process is mediated sequentially by three classes of enzymes consisting of a Ub-activating enzyme E1, a Ub-conjugating enzyme E2, and a Ub ligase E3. Ub is first activated by E1 in an adenosine 5′-triphosphate (ATP)-dependent manner t

Regulated entity: RFWD3
Identifier: Q6PCD5
Protein name: E3 ubiquitin-protein ligase RFWD3